YiaMNO tripartite ATP-independent periplasmic transporter complex
Organism: Escherichia coli K-12
Complex Portal accession: CPX-4681
Also called: 2,3-diketo-L-gulonate TRAP transporter complex

ATP-independant, proton-motive-force-driven transporter which utilises an extracytoplasmic solute receptor (ESR) protein to recognize and bind specific ligands with high affinity. The ligand which this transporter binds is unclear but yiaO has been shown to bind 2,3-diketo-L-gulonate (CHEBI:57441), a breakdown product of L-ascorbate (CHEBI:38290). Deletion of the yiaMNO genes resulted in delays in the transition from exponential growth to the stationary phase, decreased high-salt survival and a reduction in biofilm formation.

Gene Ontology: membrane (GO:0016020); carbohydrate binding (GO:0030246); carbohydrate transmembrane transporter activity (GO:0015144); carbohydrate transmembrane transport (GO:0034219); cellular response to salt (GO:1902075); regulation of single-species biofilm formation (GO:1900190); tripartite ATP-independent periplasmic transporter complex (GO:0031317)

Components:
- yiaM (2,3-diketo-L-gulonate TRAP transporter small permease protein YiaM, UniProt P37674)
- yiaN (2,3-diketo-L-gulonate TRAP transporter large permease protein YiaN, UniProt P37675)
- yiaO (2,3-diketo-L-gulonate-binding periplasmic protein YiaO, UniProt P37676)

Evidence: biological system reconstruction evidence based on inference from background scientific knowledge used in manual assertion (ECO:0005547)
References: PMID 16385129, PMID 15870475